Automatic matches of the figure's words to Homo sapiens gene names (unchecked): MMD, ALDH18A1, AS3MT

Caption: A new metabolic pathway of inorganic arsenic biotransformation via arsenic-GSH complexes formation. This pathway includes two separate branches of arsenic biotransformation: MADG → MMAIII → MMAV and MADG → DMAG → DMAIII → DMAV (Source: Hayakaya et al. [])
Paper: Mathematical model of uptake and metabolism of arsenic(III) in human hepatocytes - Incorporation of cellular antioxidant response and threshold-dependent behavior. Spyros K Stamatelos, et al. BMC Syst Biol. 2011;5:16-16. PMC3302683, F2
Pathway figure: A new metabolic pathway of inorganic arsenic biotransformation via arsenic-GSH complexes formation
